A compound

[Properties]
- Formula: C20H32
- Exact mass: 272.2504
- Mol weight: 272.47

[Reactions]
- this compound + Oxygen + [Reduced NADPH---hemoprotein reductase] <=> ent-2alpha-Hydroxyisokaurene + H2O + [Oxidized NADPH---hemoprotein reductase] (R09861, EC 1.14.14.76, 1.14.13.143)
- ent-Copalyl diphosphate <=> this compound + Diphosphate (R09903, EC 4.2.3.103)
- this compound + 2 Oxygen + 2 [Reduced NADPH---hemoprotein reductase] <=> ent-2alpha,3alpha-Dihydroxyisokaurene + 2 [Oxidized NADPH---hemoprotein reductase] + 2 H2O (R12058, EC 1.14.14.76)

[Pathways]
- Diterpenoid biosynthesis (map00904)
- Biosynthesis of secondary metabolites (map01110)

Name of this compound: ent-Isokaurene
KEGG compound C20145
Also called: Kaur-15-ene; Kryptomeren

[Cross-references]
- PubChem: 135626605
